Reaction: Unknown + NADP(+) = Delta(12)-prostaglandin J2 + NADPH
Not balanced or not checked.
Compounds:
- Unknown (MNXM1104963; sabiorkM:7)
- NADP(+) (MNXM5; chebi:58349), C21H25N7O17P3, charge -3, SMILES NC(=O)C1=CC=C[N+]([C@@H]2O[C@H](COP(=O)([O-])OP(=O)([O-])OC[C@H]3O[C@@H](N4C=NC5=C4N=CN=C5N)[C@H](OP(=O)([O-])[O-])[C@@H]3O)[C@@H](O)[C@H]2O)=C1
- Delta(12)-prostaglandin J2 (MNXM1371999; chebi:133424), C20H29O4, charge -1, SMILES CCCCC[C@H](O)C/C=C1/C(=O)C=C[C@@H]1C/C=C\CCCC(=O)[O-]
- NADPH (MNXM738702; chebi:57783), C21H26N7O17P3, charge -4, SMILES NC(=O)C1=CN([C@@H]2O[C@H](COP(=O)([O-])OP(=O)([O-])OC[C@H]3O[C@@H](N4C=NC5=C4N=CN=C5N)[C@H](OP(=O)([O-])[O-])[C@@H]3O)[C@@H](O)[C@H]2O)C=CC1

The same reaction in each source database:
- SABIO-RK: H+ + NADPH + delta-12-13,14-Dihydro-prostaglandin J2 = Unknown + NADP+

Names: prostaglandin-F synthase
EC numbers: 1.1.1.188 (prostaglandin-F synthase)
Source identifiers: SABIO-RK 7834
MetaNetX MNXR133508
